STXBP2 (syntaxin binding protein 2)
Signalling relations curated in SPIKE. Organism: Homo sapiens.

Interacts with: SNAP23 (IP) [PMID 16189514]; VAMP2 (IP) [PMID 16189514]